Text mining of the figure suggests these Homo sapiens genes: ALK, STAT3, MTOR

Caption: Mechanisms of resistance to ALK inhibition in ALK‐positive anaplastic large cell lymphoma (ALCL) and potential therapeutic strategies. On‐target resistance arises from secondary mutations within the ALK kinase domain (e.g. L1196M, G1202R) that reduce sensitivity to first‐generation inhibitors. Bypass or off‐target resistance involves activation of alternative survival pathways, including PI3K/AKT/mTOR and MAPK/ERK, enabling partial escape from ALK inhibition. Strategies to overcome resistance include the use of second‐ and third‐generation ALK inhibitors with broader mutation coverage as well as combination approaches such as chemotherapy, antibody–drug conjugates (e.g. brentuximab vedotin) and immune checkpoint inhibitors. Sequential ALK inhibition, molecular reassessment at progression and rational combination therapies provide a framework to restore or prolong disease control. This image was created using an artificial intelligence tool (ChatGPT, OpenAI)
Paper: Exploiting ALK inhibition in anaplastic large cell lymphoma: Biological rationale and therapeutic integration. Santino Caserta, et al. Br J Haematol. 2026 Mar 29;208(5). PMC13176536, F2
Pathway figure: Resistance to ALK inhibition in ALK‐positive anaplastic large cell lymphoma (ALCL) and potential therapeutic strategies
